# RYR1
Organism: Homo sapiens
Identifier: P21817
Protein name: Ryanodine receptor 1

Regulation collected from pathway and interaction resources:
CALM1 (Calmodulin-1) activates RYR1 [BioGRID, CA1, Cui2007, HPRD, Wang; PMID 11306590, 9405457, 8035880, 12509414]
CALM3 (Calmodulin-3) activates RYR1 [CA1, Cui2007, HINT, Wang; PMID 8035880, 11306590, 18201104, 9405457]
CAMK2G (Calcium/calmodulin-dependent protein kinase type II subunit gamma) acts on RYR1 [HPRD, PhosphoPoint, PhosphoSite, SIGNOR, iPTMnet; PMID 14532276, 8380342]
PRKACA (cAMP-dependent protein kinase catalytic subunit alpha) activates RYR1 [HPRD, PhosphoPoint, PhosphoSite, SIGNOR, iPTMnet; PMID 14532276, 8380342]
PRKG1 (cGMP-dependent protein kinase 1) acts on RYR1 [HPRD, PhosphoPoint, PhosphoSite, SIGNOR, iPTMnet; PMID 14532276, 8380342]
S100A1 (Protein S100-A1) acts on RYR1 [CellTalkDB, HPRD; PMID 18650434, 9298970]
SRI (Sorcin) inhibits RYR1 [CA1, Cui2007, Wang; PMID 7592856, 9312152]
CALM2 (Calmodulin-2) activates RYR1 [CA1, Cui2007, Wang; PMID 8035880]
CAMK2A (Calcium/calmodulin-dependent protein kinase type II subunit alpha) activates RYR1 [CA1, Cui2007, Wang; PMID 1645727]
GSTO1 (Glutathione S-transferase omega-1) acts on RYR1 [CellTalkDB; PMID 11035031]
HOMER2 (Homer protein homolog 2) activates RYR1 [CA1, Cui2007, HPRD, Wang; PMID 12223488]
PPP1CA (Serine/threonine-protein phosphatase PP1-alpha catalytic subunit) acts on RYR1 [DEPOD; PMID 9922179]
PPP1CB (Serine/threonine-protein phosphatase PP1-beta catalytic subunit) acts on RYR1 [DEPOD; PMID 9922179]
PPP1CC (Serine/threonine-protein phosphatase PP1-gamma catalytic subunit) acts on RYR1 [DEPOD; PMID 9922179]
Signalling regulators without a cited paper, each activates RYR1: CACNA1C [KEGG, Wang]; PSEN1, TYMS [KEGG]
FOXP3 (Forkhead box protein P3) regulates transcription of RYR1 [HTRIdb; PMID 20554955]
ZNF263 (Zinc finger protein 263) regulates transcription of RYR1 [PAZAR, ReMap, DoRothEA confidence B; PMID 19887448]
Phosphorylation at Ser2843 by PRKG1 [HPRD, KEA, PhosphoSite, SIGNOR; PMID 14532276, 8380342]; PRKACA [HPRD, KEA, PhosphoSite, SIGNOR; PMID 14532276, 8380342]; CAMK2G [HPRD, KEA, PhosphoSite, SIGNOR; PMID 14532276, 8380342]
Binding partners, no direction known: CACNA1A [KEGG, Wang]; CACNA1S [HPRD, Wang; PMID 12496092, 9199552]; CD38 [KEGG, Wang]; FKBP1A [BioGRID, CA1, HINT, HPRD, SPIKE; PMID 11279144, 12704193, 8521476, 11171121, 18268335, 11237759]; GLMN [Cui2007, Wang]; HOMER1 [BioGRID, HINT, HPRD; PMID 12810060, 12223488, 14660561]; NCK1 [DOMINO, SPIKE; PMID 17474147]; PLCG1 [DOMINO, InnateDB, SPIKE; PMID 17474147]; RYR2 [BioGRID, HPRD; PMID 12213830]; TRDN [BioGRID, HINT, HPRD, Lit-BM-17; PMID 14638677, 9890886, 10212196, 7721813, 10531621, 11069905, 9287354]; TRPC1 [TRIP, Wang; PMID 18215135]

Intercellular roles and location: intracellular, peripheral, receptor, transmembrane